Reaction: 2-oxoglutarate (MNXM1368744) + H(+) (MNXM1) + Paromomycin II (MNXM67668) = L-glutamate (MNXM741173) + 6'''-Deamino-6'''-oxoparomomycin II (MNXM97416)
Mass and charge balanced.
Compounds:
- 2-oxoglutarate (MNXM1368744; chebi:16810), C5H4O5, charge -2, SMILES O=C([O-])CCC(=O)C(=O)[O-]
- H(+) (MNXM1; mnx:PROTON), H, charge 1, SMILES [H+]
- Paromomycin II (MNXM67668; chebi:81287), C23H45N5O14, charge 0, SMILES NC[C@H]1O[C@H](O[C@H]2[C@@H](O)[C@H](O[C@@H]3[C@@H](O)[C@H](N)C[C@H](N)[C@H]3O[C@H]3O[C@H](CO)[C@@H](O)[C@H](O)[C@H]3N)O[C@@H]2CO)[C@H](N)[C@@H](O)[C@@H]1O
- L-glutamate (MNXM741173; chebi:29985), C5H8NO4, charge -1, SMILES [NH3+][C@@H](CCC(=O)[O-])C(=O)[O-]
- 6'''-Deamino-6'''-oxoparomomycin II (MNXM97416; chebi:190279), C23H42N4O15, charge 0, SMILES N[C@H]1[C@@H](O[C@H]2[C@@H](O)[C@H](O[C@@H]3[C@@H](O)[C@H](N)C[C@H](N)[C@H]3O[C@H]3O[C@H](CO)[C@@H](O)[C@H](O)[C@H]3N)O[C@@H]2CO)O[C@H](C=O)[C@@H](O)[C@@H]1O

The same reaction in each source database:
- KEGG: Paromomycin II + 2-Oxoglutarate <=> 6'''-Deamino-6'''-oxoparomomycin II + L-Glutamate
- MetaCyc: paromomycin + 2-oxoglutarate <=> 6'''-oxoparomomycin + L-glutamate
- ModelSEED: 2-Oxoglutarate + Neomycin F = L-Glutamate + 6'''-oxoparomomycin

Names: paromomycin-II:2-oxoglutarate aminotransferase; glutamate--6'-oxoparomomycin aminotransferase; RXN-13212.c
EC numbers: 2.6.1; 2.6.1.-
Source identifiers: KEGG R11285, MetaCyc RXN-13212, ModelSEED rxn23472
MetaNetX MNXR114583
